An enzyme

Reaction:
* 7-methylxanthosine + H2O = 7-methylxanthine + D-ribose

Reactions in KEGG:
* 7-Methylxanthosine + H2O <=> 7-Methylxanthine + D-Ribose (R07918)

Substrates:
* 7-methylxanthosine; H2O

Products:
* 7-methylxanthine; D-ribose

Pathways:
* Caffeine metabolism (map00232)
* Metabolic pathways (map01100)
* Biosynthesis of secondary metabolites (map01110)

The enzyme described above: N-methyl nucleosidase
EC 3.2.2.25
Class: Hydrolases > Glycosylases > Hydrolysing N-glycosyl compounds
Systematic name: 7-methylxanthosine ribohydrolase
Also called: 7-methylxanthosine nucleosidase; N-MeNase; N-methyl nucleoside hydrolase; methylpurine nucleosidase

Comment:
* The enzyme preferentially hydrolyses 3- and 7-methylpurine nucleosides, such as 3-methylxanthosine, 3-methyladenosine and 7-methylguanosine. Hydrolysis of 7-methylxanthosine to form 7-methylxanthine is the second step in the caffeine-biosynthesis pathway.

History:
* EC 3.2.2.25 created 2007

References:
* Negishi O et al. N-Methyl nucleosidase from tea leaves. Agric Biol Chem 52:169-175 (1988)
